AMP biosynthesis via salvage pathway in Lactiplantibacillus plantarum (strain ATCC BAA-793 / NCIMB 8826 / WCFS1) (Lactobacillus plantarum)

Class: Purine metabolism

Sub-pathway: AMP from ADP
Step 1 of 1: Adenylate kinase, gene adk (lp_1058), UniProt Q88XW5, EC 2.7.4.3
  AMP + ATP = 2 ADP [RHEA:12973]
  Location: Cytoplasm
  Function: Catalyzes the reversible transfer of the terminal phosphate group between ATP and AMP. Plays an important role in cellular energy homeostasis and in adenine nucleotide metabolism.
  Evidence for the pathway: by sequence model

Sub-pathway: AMP from adenine
Step 1 of 1: Adenine phosphoribosyltransferase, gene apt (lp_2086), UniProt Q88VH0, EC 2.4.2.7
  AMP + diphosphate = 5-phospho-alpha-D-ribose 1-diphosphate + adenine [RHEA:16609]
  Location: Cytoplasm
  Evidence for the pathway: by sequence model
